XL765
Mus musculus, Comparative Toxicogenomics Database, MeSH C576808

XL765 results in decreased activity of protein:
- Mtor (PMID 29031482)

Interactions in context:
- ALDH5A1 gene mutant form results in increased susceptibility to XL765 (PMID 29031482)

Effects on cell and tissue processes:
- [ALDH5A1 gene mutant form results in increased susceptibility to XL765] which results in increased negative regulation of lysosome organization, in Neural Stem Cells, Cells, Cultured (PMID 29031482)
